Deduced metabolic pathway of part of the hydrolysable tannins in pecan organs
Metabolic profiling revealed the organ‐specific distribution differences of tannins and flavonols in pecan. Mengyang Xu, et al. Food Sci Nutr. 2020 Sep;8(9):4987-5006. PMC7500802, F5

Deduced metabolic pathway of part of the hydrolysable tannins in pecan organs. Different colors of metabolites represented different structure categories: brown, ellagitannins; blue, hydrolysable tannins mixed with both HHDP and galloyl groups; pink, complex tannin. K, kernel; T, testa; SL, shell; SK, shuck; BK, bark; BH, branch; L, leaf; F, flower (male inflorescence)
